Organism: Escherichia coli K-12 MG1655
Source: EcoCyc 27.1

Reaction steps:
1. AMP + H2O => adenosine + phosphate (EC 3.1.3.5; location: periplasmic space (sensu Gram-negative Bacteria), cytosol)
   enzyme: AMP phosphatase, encoded by phoA (b0383); evidence: experimental, PMID 13906598
2. H+ + H2O + adenosine => ammonium + inosine (EC 3.5.4.4)
   enzyme: adenosine deaminase, encoded by add (b1623); inhibited by p-chloromercuribenzoate, coformycin; Km adenosine 75 µM; evidence: experimental, PMID 357905. Note: Non-substrates included guanosine, cytidine, and phosphate derivatives of adenosine [PMID 357905].
   enzyme: adenosine deaminase, encoded by yfiH (b2593); evidence: experimental, PMID 31978345
3. inosine + phosphate <=> α-D-ribose-1-phosphate + hypoxanthine (EC 2.4.2.1)
   enzyme: inosine phosphorylase, encoded by ppnP (b0391); evidence: experimental, PMID 27941785
   enzyme: inosine phosphorylase, encoded by yfiH (b2593); evidence: experimental, PMID 31978345
   enzyme: inosine phosphorylase, encoded by deoD (b4384); inhibited by formycin A (competitive), N(6)-methylformycin A (competitive), formycin B (competitive); Km phosphate 120 µM, inosine 96 µM, hypoxanthine 26.6 µM; evidence: experimental, PMID 6778874, 3122852, 2494984, 12937174, 235429. Note: While the enzyme can catalyze the reaction in both directions, the physiological direction is that of phosphorolysis. The equilibrium constant of the reaction at 25 °C, defined as [inosine][H2PO4-] / [hypoxanthine][αRibfOPO3H-], is 46 [PMID 2494984].  The pH optimun for phosphorolysis is 7.5, while the pH optimum for the ribosyl transferase activity is 8.2 [PMID 235429].
   enzyme: inosine phosphorylase, encoded by xapA (b2407); inhibited by sulfate, Ni2+, Zn2+, Cu2+; Km deoxyribose-1-phosphate 58 µM, hypoxanthine 3.3 µM, inosine 963 µM, 2'-deoxyinosine 62 µM, α-D-ribose-1-phosphate 59 µM, phosphate 760 µM; evidence: experimental, PMID 3042752, 15808857, 5323535, 7007809. Note: Apparent activation energies in the phosphorolytic and synthetic direction are 11.5 Kcal/mol and 7.9 Kcal/mol respectively [PMID 3042752].  The enzyme can catalyze the reverse reaction, synthesis of inosine, in vitro [PMID 7007809, 3042752].
4. hypoxanthine + NAD+ + H2O => xanthine + NADH + H+ (EC 1.17.1.4)
   enzyme: hypoxanthine hydroxylase, encoded by xdhC (b2868) + xdhB (b2867) + xdhA (b2866); evidence: experimental, PMID 10986234
5. xanthine + NAD+ + H2O <=> urate + NADH + H+ (EC 1.17.1.4)
   enzyme: xanthine:NAD+ oxidoreductase, encoded by xdhC (b2868) + xdhB (b2867) + xdhA (b2866); cofactors: cytidylyl molybdenum cofactor; evidence: experimental, PMID 10986234

Genes (13): phoA, add, yfiH, ppnP, deoD, xapA, xdhC, xdhB, xdhA, aphA, umpH, umpG, ushA

This is the pathway adenosine nucleotides degradation II

Identifier: SALVADEHYPOX-PWY
Synonyms: purine ribonucleotide/ribonucleoside metabolism
Pathway class: Adenosine Nucleotides Degradation
Key reactions: ADENODEAMIN-RXN
Evidence: experimental
References: PMID 10986234

Summary:
General Background

The distinction between nucleoside degradation and salvage is not always straightforward. A general rule is that degradation pathways start with the nucleotide forms and convert them to simpler forms, eventually leading to complete mineralization, while salvage pathways start with either the nucleoside or the free base form, and convert those to the nucleotide forms. 

Nucleotide recycling is achieved by a combination of both types of pathways - a nucleotide is partially degraded via a degradation pathway, but the products are shuttled into a salvage pathway rather then towards complete mineralization.

About This Pathway

This pathway shares several steps with the pathway adenine and adenosine salvage III. However, the salvage pathway starts with the free base adenine and ends with the nucleotide IMP which leads to biosynthesis of other nucleotides, while this degradation pathway starts with the nucleotide form (AMP) and ends with urate. In most organisms urate is degraded further, providing the organism with carbon, nitrogen and energy. However, this does not appear to be the case in E. coli. Although radiolabeled carbon experiments have indicated the presence of a uricase activity that catalyzes the degradation of urate to S-allantoin, no such enzyme has been characterized in E. coli. Xanthine degradation does not progress past S-allantoin or allantoate and this catabolism does not suffice as a source of nitrogen under aerobic growth conditions [PMID 10986234]. As shown in the pathway, a number of different nucleotidases can potentially hydrolyze AMP to adenosine and phosphate.
